# SMAD2-SMAD4-FAST1 complex

Organism: Homo sapiens

## Subunits
Forkhead box protein H1 (FOXH1, UniProt O75593). Transcriptional activator. Recognizes and binds to the DNA sequence 5'-TGT[GT][GT]ATT-3'. Required for induction of the goosecoid (GSC) promoter by TGF-beta or activin signaling. Forms a transcriptionally active complex containing FOXH1/SMAD2/SMAD4 on a site on the GSC promoter called TARE (TGF-beta/activin response element).
Mothers against decapentaplegic homolog 2 (SMAD2, UniProt Q15796). Receptor-regulated SMAD (R-SMAD) that is an intracellular signal transducer and transcriptional modulator activated by TGF-beta (transforming growth factor) and activin type 1 receptor kinases. Binds the TRE element in the promoter region of many genes that are regulated by TGF-beta and, on formation of the SMAD2/SMAD4 complex, activates transcription. May act as a tumor suppressor in colorectal carcinoma. Positively regulates PDPK1 kinase activity by stimulating its dissociation from the 14-3-3 protein YWHAQ which acts as a negative regulator.
Mothers against decapentaplegic homolog 4 (SMAD4, UniProt Q13485). In muscle physiology, plays a central role in the balance between atrophy and hypertrophy. When recruited by MSTN, promotes atrophy response via phosphorylated SMAD2/4. MSTN decrease causes SMAD4 release and subsequent recruitment by the BMP pathway to promote hypertrophy via phosphorylated SMAD1/5/8. Acts synergistically with SMAD1 and YY1 in bone morphogenetic protein (BMP)-mediated cardiac-specific gene expression. Binds to SMAD binding elements (SBEs) (5'-GTCT/AGAC-3') within BMP response element (BMPRE) of cardiac activating regions (By similarity). Common SMAD (co-SMAD) is the coactivator and mediator of signal transduction by TGF-beta (transforming growth factor). Component of the heterotrimeric SMAD2/SMAD3-SMAD4 complex that forms in the nucleus and is required for the TGF-mediated signaling. Promotes binding of the SMAD2/SMAD4/FAST-1 complex to DNA and provides an activation function required for SMAD1 or SMAD2 to stimulate transcription. Component of the multimeric SMAD3/SMAD4/JUN/FOS complex which forms at the AP1 promoter site; required for synergistic transcriptional activity in response to TGF-beta. May act as a tumor suppressor. Positively regulates PDPK1 kinase activity by stimulating its dissociation from the 14-3-3 protein YWHAQ which acts as a negative regulator.